Reaction: chorismate pyruvate-hydrolase
KEGG reaction R10583

## Equation
Chorismate + H2O <=> (4R,5R)-4,5-Dihydroxycyclohexa-1(6),2-diene-1-carboxylate + Pyruvate

## Compounds
  H2O (C00001, H2O)
  Pyruvate (C00022, C3H4O3)
  Chorismate (C00251, C10H10O6)
  (4R,5R)-4,5-Dihydroxycyclohexa-1(6),2-diene-1-carboxylate (C20710, C7H8O4)

## Substrate-product pairs
  Chorismate / (4R,5R)-4,5-Dihydroxycyclohexa-1(6),2-diene-1-carboxylate (RC00350)
  Pyruvate / Chorismate (RC02148)

## Pathways
  Phenylalanine, tyrosine and tryptophan biosynthesis (map00400)

## Enzymes
  chorismatase (EC 3.3.2.13)

## Orthologs
  chorismatase (fkbO, rapK, K18239)

## Cross-references
  RHEA: 38322
